Organism: Escherichia coli K-12
EC: 2.5.1.72
Copies in the complex: 2

## Reactions catalysed
Iminoaspartic acid + Dihydroxyacetone phosphate => Phosphate + 2 Water + Quinolinic acid

## Function
Involved in quinolinate synthetase A activity. Catalyzes the condensation of iminoaspartate with dihydroxyacetone phosphate to form quinolinate.

Enzyme or complex: quinolinate synthase (Quinolinate synthase A, nadA, UniProt P11458)